Organism: Homo sapiens
Source: DIANA-TarBase

Experimentally supported targets (13):
- CEP57L1 (centrosomal protein 57 like 1)
- G2E3 (G2/M-phase specific E3 ubiquitin protein ligase)
- GINS1 (GINS complex subunit 1)
- GORASP2 (golgi reassembly stacking protein 2)
- LPGAT1 (lysophosphatidylglycerol acyltransferase 1)
- MSL1 (MSL complex subunit 1)
- NUP205 (nucleoporin 205)
- PIWIL3 (piwi like RNA-mediated gene silencing 3)
- SERTAD2 (SERTA domain containing 2)
- SMARCD1 (SWI/SNF related BAF chromatin remodeling complex subunit D1)
- STARD4 (StAR related lipid transfer domain containing 4)
- TNFAIP8 (TNF alpha induced protein 8)
- XPO7 (exportin 7)

microRNA: hsa-miR-4661-5p
